The Large Prokaryotic COG1615 (COG1615) Family (TC 9.B.299)

Transporter Classification Database family. Class 9: Incompletely Characterized Transport Systems; subclass 9.B: Putative transport proteins.

The Large Prokaryotic COG1615 (COG1615) Family

Members of this family are numerous and larger (usually between 900 and 1100 aas) with 6 - 10 TMSs in their N-terminal region. The remainder of the proteins are hydrophilic. They are derived from bacteria and archaea.